1',3'-bis[1,2-di-(9Z-octadecenoyl)-sn-glycero-3-phospho]-glycerol + 1-(9Z-octadecenoyl)-sn-glycero-3-phosphocholine = 1'-[1,2-di-(9Z-octadecenoyl)-sn-glycero-3-phospho]-3'-[1-(9Z-octadecenoyl)-sn-glycero-3-phospho]-glycerol + 1,2-di-(9Z-octadecenoyl)-sn-glycero-3-phosphocholine
Rhea reaction RHEA:67764

Participants:
- 1',3'-bis[1,2-di-(9Z-octadecenoyl)-sn-glycero-3-phospho]-glycerol [tetraoleoyl cardiolipin(2−)]: CHEBI:77253; formula C81H148O17P2, charge -2; SMILES CCCCCCCC/C=C\CCCCCCCC(=O)OC[C@H](COP(=O)([O-])OCC(O)COP(=O)([O-])OC[C@@H](COC(=O)CCCCCCC/C=C\CCCCCCCC)OC(=O)CCCCCCC/C=C\CCCCCCCC)OC(=O)CCCCCCC/C=C\CCCCCCCC
- 1-(9Z-octadecenoyl)-sn-glycero-3-phosphocholine [1-O-oleoyl-sn-glycero-3-phosphocholine]: CHEBI:28610; formula C26H52NO7P, charge 0; SMILES CCCCCCCC/C=C\CCCCCCCC(=O)OC[C@@H](O)COP(=O)([O-])OCC[N+](C)(C)C
- 1'-[1,2-di-(9Z-octadecenoyl)-sn-glycero-3-phospho]-3'-[1-(9Z-octadecenoyl)-sn-glycero-3-phospho]-glycerol [trioleoyl 2-monolysocardiolipin(2−)]: CHEBI:77259; formula C63H116O16P2, charge -2; SMILES CCCCCCCC/C=C\CCCCCCCC(=O)OC[C@@H](O)COP(=O)([O-])OCC(O)COP(=O)([O-])OC[C@@H](COC(=O)CCCCCCC/C=C\CCCCCCCC)OC(=O)CCCCCCC/C=C\CCCCCCCC
- 1,2-di-(9Z-octadecenoyl)-sn-glycero-3-phosphocholine [1,2-dioleoyl-sn-glycero-3-phosphocholine]: CHEBI:74669; formula C44H84NO8P, charge 0; SMILES CCCCCCCC/C=C\CCCCCCCC(=O)OC[C@H](COP(=O)([O-])OCC[N+](C)(C)C)OC(=O)CCCCCCC/C=C\CCCCCCCC
Reaction SMILES (left to right): CCCCCCCC/C=C\CCCCCCCC(=O)OC[C@H](COP(=O)([O-])OCC(O)COP(=O)([O-])OC[C@@H](COC(=O)CCCCCCC/C=C\CCCCCCCC)OC(=O)CCCCCCC/C=C\CCCCCCCC)OC(=O)CCCCCCC/C=C\CCCCCCCC.CCCCCCCC/C=C\CCCCCCCC(=O)OC[C@@H](O)COP(=O)([O-])OCC[N+](C)(C)C>>CCCCCCCC/C=C\CCCCCCCC(=O)OC[C@@H](O)COP(=O)([O-])OCC(O)COP(=O)([O-])OC[C@@H](COC(=O)CCCCCCC/C=C\CCCCCCCC)OC(=O)CCCCCCC/C=C\CCCCCCCC.CCCCCCCC/C=C\CCCCCCCC(=O)OC[C@H](COP(=O)([O-])OCC[N+](C)(C)C)OC(=O)CCCCCCC/C=C\CCCCCCCC
Status: approved, chemically balanced.
Specific form of: 1'-[1,2-diacyl-sn-glycero-3-phospho],3'-[1-acyl-sn-glycero-3-phospho]-glycerol + a 1,2-diacyl-sn-glycero-3-phosphocholine = a cardiolipin + a 1-acyl-sn-glycero-3-phosphocholine (RHEA:33731)

Enzymes curated in Swiss-Prot (1 proteins, 1 organisms):
- Saccharomyces cerevisiae (strain ATCC 204508 / S288c) (Baker's yeast): TAZ1, Tafazzin (Q06510; physiological direction left-to-right and right-to-left; experimental; PMID:29091407)

Literature: PMID:29091407
